Pathway: thiamine diphosphate biosynthesis
Organism: Campylobacter jejuni subsp. jejuni serotype O:2 (strain ATCC 700819 / NCTC 11168)

Class: Cofactor biosynthesis

Member: Phosphomethylpyrimidine synthase, gene thiC (Cj0453), UniProt Q9PI55, EC 4.1.99.17
  5-amino-1-(5-phospho-beta-D-ribosyl)imidazole + S-adenosyl-L-methionine = 4-amino-2-methyl-5-(phosphooxymethyl)pyrimidine + CO + 5'-deoxyadenosine + formate + L-methionine + 3 H(+) [RHEA:24840]
  Cofactors: [4Fe-4S] cluster
  Function: Catalyzes the synthesis of the hydroxymethylpyrimidine phosphate (HMP-P) moiety of thiamine from aminoimidazole ribotide (AIR) in a radical S-adenosyl-L-methionine (SAM)-dependent reaction.
  Evidence for the pathway: by sequence model
Member: Thiazole synthase, gene thiG (Cj1045c), UniProt Q9PNP6, EC 2.8.1.10
  [ThiS sulfur-carrier protein]-C-terminal-Gly-aminoethanethioate + 2-iminoacetate + 1-deoxy-D-xylulose 5-phosphate = [ThiS sulfur-carrier protein]-C-terminal Gly-Gly + 2-[(2R,5Z)-2-carboxy-4-methylthiazol-5(2H)-ylidene]ethyl phosphate + 2 H2O + H(+) [RHEA:26297]
  Location: Cytoplasm
  Evidence for the pathway: by sequence model

Sub-pathway: thiamine phosphate from 4-amino-2-methyl-5-diphosphomethylpyrimidine and 4-methyl-5-(2-phosphoethyl)-thiazole
Step 1 of 1: Thiamine-phosphate synthase, gene thiE (Cj1081c), UniProt Q9PNL3, EC 2.5.1.3
  2-[(2R,5Z)-2-carboxy-4-methylthiazol-5(2H)-ylidene]ethyl phosphate + 4-amino-2-methyl-5-(diphosphooxymethyl)pyrimidine + 2 H(+) = thiamine phosphate + CO2 + diphosphate [RHEA:47844]
  2-(2-carboxy-4-methylthiazol-5-yl)ethyl phosphate + 4-amino-2-methyl-5-(diphosphooxymethyl)pyrimidine + 2 H(+) = thiamine phosphate + CO2 + diphosphate [RHEA:47848]
  4-methyl-5-(2-phosphooxyethyl)-thiazole + 4-amino-2-methyl-5-(diphosphooxymethyl)pyrimidine + H(+) = thiamine phosphate + diphosphate [RHEA:22328]
  Cofactors: Mg(2+)
  Evidence for the pathway: by sequence model
